arabinogalactan degradation locus of Bifidobacterium longum (PUL0029)

Experimentally studied polysaccharide utilization locus (dbCAN-PUL).
Substrate: arabinogalactan
Direction: degradation
Organism: Bifidobacterium longum
Genome: NC_015067.1, 2209677-2271573
Loci: BLLJ_RS09480-BLLJ_RS09595 (BLLJ_1836-BLLJ_1859)
Evidence: enzyme activity assay
PMID: 30564851+30635377
CAZyme families: GH146,GH30_5,GH43_22,GH43_22|GH43_26,GH43_22|GH43_34,GH43_24,GH43_27
Paper: Degradative enzymes for type II arabinogalactan side chains in Bifidobacterium longum subsp. longum. 30564851, Appl Microbiol Biotechnol. 2019 Feb;103(3):1299-1310. doi: 10.1007/s00253-018-9566-4. Epub 2018 Dec 18.

Type II arabinogalactan (AG) is a soluble prebiotic fiber stimulating the proliferation of bifidobacteria in the human gut. Larch AG, which is comprised of type II AG, is known to be utilized as an energy source for Bifidobacterium longum subsp. longum (B. longum). We have previously characterized GH43_24 exo-beta-1,3-galactanase (Bl1,3Gal) for the degradation of type II AG main chains in B. longum JCM1217. In this study, we characterized GH30_5 exo-beta-1,6-galactobiohydrolase (Bl1,6Gal) and GH43_22 alpha-L-arabinofuranosidase (BlArafA), which are degradative enzymes for type II AG side chains in cooperation with exo-beta-1,3-galactanase. The recombinant exo-beta-1,6-galactobiohydrolase specifically released beta-1,6-galactobiose (beta-1,6-Gal(2)) from the nonreducing terminal of beta-1,6-galactooligosaccharides, and the recombinant alpha-L-arabinofuranosidase released arabinofuranose (Araf) from alpha-1,3-Araf-substituted beta-1,6-galactooligosaccharides. beta-1,6-Gal(2) was additively released from larch AG by the combined use of type II AG degradative enzymes, including Bl1,3Gal, Bl1,6Gal, and BlArafA. The gene cluster encoding the type II AG degradative enzymes is conserved in all B. longum strains, but not in other bifidobacterial species. The degradative enzymes for type II AG side chains are thought to be important for the acquisition of type II AG in B. longum.

Genes in order:

BLLJ_RS09480, 1-1830 (-): transporter, TC 3.A.1.135.6
BLLJ_RS09485, 2044-3915 (-): transporter, TC 3.A.1.135.6
BLLJ_RS09490, 4102-4623 (-): transcription factor, MarR,DBD-SUPERFAMILY + 0040586
BLLJ_RS09495, 4985-5578 (+): DNA damage-inducible protein
BLLJ_RS09500, 6034-9870 (-): CAZyme, GH43_24
BLLJ_RS09505, 10082-14623 (-): CAZyme, GH30_5
BLLJ_RS09510, 14927-16423 (-): transcription factor, DBD-SUPERFAMILY + 0045030
BLLJ_RS09515, 16763-18286 (-): transporter, TC 2.A.3.1.20
BLLJ_RS09520, 18474-22157 (-): FtsX-like permease family protein
BLLJ_RS09525, 22246-22947 (-): transporter, TC 3.A.1.122.8
BLLJ_RS09530, 23091-23660 (+): transcription factor, HTH_11
BLLJ_RS09535, 23883-25364 (+): transporter, TC 2.A.3.1.3
BLLJ_RS09540, 25487-31441 (-): CAZyme, GH146
BLLJ_RS09545, 32029-33132 (+): DNA helicase
BLLJ_RS09550, 33237-38231 (-): CAZyme, GH43_22 + GH43_34
BLLJ_RS09555, 38358-44360 (-): CAZyme, GH43_22 + GH43_26
BLLJ_RS09560, 45249-48989 (-): CAZyme, GH43_27
BLLJ_RS09565, 49233-52526 (-): CAZyme, GH43_22
BLLJ_RS09570, 52873-56070 (-): CAZyme, GH43_22
BLLJ_RS09575, 56408-57013 (-): transporter, TC 9.B.28.1.3
BLLJ_RS09580, 57219-58061 (-): transporter, TC 3.A.1.1.45
BLLJ_RS09585, 58061-58915 (-): transporter, TC 3.A.1.1.45
BLLJ_RS09590, 59298-60314 (+): transcription factor, LacI,DBD-SUPERFAMILY + 0036955
BLLJ_RS09595, 60569-61897 (-): transporter, TC 3.A.1.1.45